MNXR153576: Flavodoxin reductase (NADPH)

Reaction: NADP(+) (MNXM5) + Flavodoxin (reduced) - obsolete (MNXM727502) = Flavodoxin (oxidized) - obsolete (MNXM727218) + NADPH (MNXM738702)
Not balanced or not checked.
EC numbers: 1.19.1.1 (flavodoxin--NADP(+) reductase); 1.19.1.a

The same reaction in each source database:
- BiGG FLDR (Flavodoxin reductase (NADPH)): Nicotinamide adenine dinucleotide phosphate + Flavodoxin (reduced) - obsolete = H+ + Nicotinamide adenine dinucleotide phosphate - reduced + Flavodoxin (oxidized) - obsolete
